Reprogramming the metabolism of Synechocystis PCC 6803 by regulating the plastoquinone biosynthesis
Reprogramming the metabolism of Synechocystis PCC 6803 by regulating the plastoquinone biosynthesis. Jianhua Fan, et al. Synth Syst Biotechnol. 2021 Dec;6(4):351-359. PMC8554343, F5

Scheme illustrating metabolic regulation of Synechocystis PCC 6803 upon photosynthetic and respiratory electron transport chain mediated by plastoquinone. Red: Respiratory electron transport chain; Green: Photosynthetic electron transport chain; Thick line means the pathway is enhanced. (For interpretation of the references to colour in this figure legend, the reader is referred to the Web version of this article.)
